MNXR160190: L ornithine 5 monooxygenase

Reaction: N5 hydroxyL ornithine (MNXM1093409) + NAD(+) (MNXM8) + H2O (WATER) = NADH (MNXM10) + O2 (MNXM735438) + L-ornithine (MNXM741175)
Not balanced or not checked.
Compounds:
- N5 hydroxyL ornithine (MNXM1093409; biggM:n5horn)
- NAD(+) (MNXM8; chebi:57540), C21H26N7O14P2, charge -1, SMILES NC(=O)C1=CC=C[N+]([C@@H]2O[C@H](COP(=O)([O-])OP(=O)([O-])OC[C@H]3O[C@@H](N4C=NC5=C4N=CN=C5N)[C@H](O)[C@@H]3O)[C@@H](O)[C@H]2O)=C1
- H2O (WATER; mnx:WATER), H2O, charge 0, SMILES [H]O[H]
- NADH (MNXM10; chebi:57945), C21H27N7O14P2, charge -2, SMILES NC(=O)C1=CN([C@@H]2O[C@H](COP(=O)([O-])OP(=O)([O-])OC[C@H]3O[C@@H](N4C=NC5=C4N=CN=C5N)[C@H](O)[C@@H]3O)[C@@H](O)[C@H]2O)C=CC1
- O2 (MNXM735438; chebi:15379), O2, charge 0, SMILES O=O
- L-ornithine (MNXM741175; chebi:46911), C5H13N2O2, charge 1, SMILES [NH3+]CCC[C@H]([NH3+])C(=O)[O-]

The same reaction in each source database:
- BiGG ORN5O (L ornithine 5 monooxygenase): H2O H2O + Nicotinamide adenine dinucleotide + N5 hydroxyL ornithine = Nicotinamide adenine dinucleotide - reduced + O2 O2 + Ornithine
